Data on one enzyme class from the literature (BRENDA) (part 1 of 4)
Reaction: UMP + diphosphate = Uracil + 5-phospho-alpha-D-ribose 1-diphosphate

Reaction and mechanism:
- UMP + diphosphate = uracil + 5-phospho-alpha-D-ribose 1-diphosphate (Pro131 is of little importance for 5-phospho-alpha-D-ribose 1-diphosphate binding, but critical for binding of uracil to the enzyme-5-phospho-alpha-D-ribose 1-diphosphate complex); Escherichia coli [Lundegaard 1999]
- UMP + diphosphate = uracil + 5-phospho-alpha-D-ribose 1-diphosphate (active sites pointing away from each other, a long arm from each monomer subunit wraps around the other subunit); [Bacillus] caldolyticus [Kadziola 2002]
- UMP + diphosphate = uracil + 5-phospho-alpha-D-ribose 1-diphosphate (modelling of enzyme-5-phospho-alpha-D-ribose 1-diphosphate complex); [Bacillus] caldolyticus [Kadziola 2002]
- UMP + diphosphate = uracil + 5-phospho-alpha-D-ribose 1-diphosphate (ping pong steady state kinetic pattern, ordered bi-bi mechanism, model, no formation of the phosphoribosyl-enzyme intermediate predicted by classic ping pong kinetics); Bacillus subtilis [Grabner 2003]
- UMP + diphosphate = uracil + 5-phospho-alpha-D-ribose 1-diphosphate (ping-pong reaction mechanism); Acholeplasma laidlawii [McIvor 1983]
- UMP + diphosphate = uracil + 5-phospho-alpha-D-ribose 1-diphosphate (rapid-random equilibrium mechanism); Giardia intestinalis [Dai 1995]
- UMP + diphosphate = uracil + 5-phospho-alpha-D-ribose 1-diphosphate (sequential reaction mechanism); Escherichia coli, Toxoplasma gondii [Lundegaard 1999, Schumacher 2002]

Natural substrates and products:
- 5-fluorouracil + 5-phospho-alpha-D-ribose 1-diphosphate -> 5-fluoro-UMP + diphosphate (recombinant bifunctional enzyme UK/UPRT); Arabidopsis thaliana [Islam 2007]
- 5-fluorouracil + 5-phospho-alpha-D-ribose 1-diphosphate -> 5-fluoro-UMP + diphosphate (recombinant fusion enzyme in RM1 tumors of lung, spleen, heart, and prostate); Mus musculus [Khatri 2006]
- UMP + diphosphate -> uracil + 5-phospho-alpha-D-ribose 1-diphosphate; Escherichia coli, Thermus thermophilus, Mycobacterium tuberculosis, Mycobacterium tuberculosis H37Rv, Mycobacterium tuberculosis ATCC 25618, Eremothecium gossypii, Eremothecium gossypii CBS 109.51, Eremothecium gossypii FGSC 9923, Eremothecium gossypii ATCC 10895, Eremothecium gossypii NRRL Y-1056 [Leonhardt 2019, Del Arco 2020, Villela 2017, Silva 2019]
- uracil + 5-phospho-alpha-D-ribose 1-diphosphate -> UMP + diphosphate; Homo sapiens, Arabidopsis thaliana, Saccharolobus solfataricus, Syrian hamster adenovirus, Leishmania donovani [Li 2007, Islam 2007, Christoffersen 2009, Mainguet 2009, Narayanan 2016, Hasegawa 2013, Soysa 2013]
- uracil + 5-phospho-alpha-D-ribose 1-diphosphate -> UMP + diphosphate (incorporation of uracil into nucleotides); Acholeplasma laidlawii [McIvor 1983]
- uracil + 5-phospho-alpha-D-ribose 1-diphosphate -> UMP + diphosphate (pyrimidine salvage enzyme, no de novo synthesis of pyrmidines); Escherichia coli, Escherichia coli SO 1344, Toxoplasma gondii [Andersen 1992, Rasmussen 1986, Carter 1997, Schumacher 2002]
- uracil + 5-phospho-alpha-D-ribose 1-diphosphate -> UMP + diphosphate (the enzyme is involved in the uracil salvage pathway, UPRT is a major cell supplier of UMP synthesized from uracil provided by preformed nucleic acid degradation, uracil salvage and pyrimidine biosynthetic pathways, overview); Lactiplantibacillus plantarum, Lactiplantibacillus plantarum BM604 [Arsene-Ploetze 2006]
- uracil + 5-phospho-alpha-D-ribose 1-diphosphate <=> UMP + diphosphate; Mycobacterium tuberculosis, Mycobacterium tuberculosis H37Rv [Ghode 2015]
- uracil + 5-phospho-alpha-D-ribose 1-diphosphate <=> UMP + diphosphate (the enzyme is specific for uracil); Mycobacterium tuberculosis, Mycobacterium tuberculosis H37Rv [Villela 2013]
- uridine + ATP -> UMP + ADP (the bifunctional enzyme UK/UPRT also performs the uridine kinase reaction, EC 2.7.1.48); Arabidopsis thaliana [Islam 2007]

Substrates and products:
- no catalysis of exchange reaction between uracil-UMP and diphosphate-5-phospho-alpha-D-ribose 1-diphosphate; Bacillus subtilis [Grabner 2003]
- no substrates: cytosine, orotic acid; Tetrahymena pyriformis, Tetrahymena pyriformis GL-7, Escherichia coli, Escherichia coli SO 1344 [Plunkett 1978, Rasmussen 1986]
- no substrates: thymine, hypoxanthine; Escherichia coli, Escherichia coli SO 1344 [Rasmussen 1986]
- orotic acid is no substrate; Lactobacillus bifidus [Flaks 1963]
- 2-thiouracil + 5-phospho-alpha-D-ribose 1-diphosphate -> 2-thio-5'-UMP + diphosphate (substrate is anti-thyroid drug); Lactobacillus leichmannii [Lindsay 1972]
- 4-thiouracil + 5-phospho-alpha-D-ribose 1-diphosphate -> 4-thio-UMP + diphosphate; Leishmania donovani [Soysa 2013]
- 4-thiouracil + 5-phospho-alpha-D-ribose 1-diphosphate -> 4-thiouridine monophosphate + diphosphate; Toxoplasma gondii [Zeiner 2008]
- 5-bromo-UMP + diphosphate -> 5-bromouracil + 5-phospho-alpha-D-ribose 1-diphosphate; Thermus thermophilus [Del Arco 2020]
- 5-chloro-UMP + diphosphate -> 5-chlorouracil + 5-phospho-alpha-D-ribose 1-diphosphate; Thermus thermophilus [Del Arco 2020]
- 5-fluoro-UMP + diphosphate -> 5-fluorouracil + 5-phospho-alpha-D-ribose 1-diphosphate; Thermus thermophilus [Del Arco 2020]
- 5-fluorouracil + 5-phospho-alpha-D-ribose 1-diphosphate -> 5-fluoro-UMP + diphosphate; Escherichia coli, Saccharomyces cerevisiae, Arabidopsis thaliana, Homo sapiens, Syrian hamster adenovirus, Leishmania donovani [Jensen 1996, O'Brien 2006, Islam 2007, Perez-Zuniga 2008, Lu 2007, Narayanan 2016, Hasegawa 2013, Soysa 2013]
- 5-fluorouracil + 5-phospho-alpha-D-ribose 1-diphosphate -> 5-fluoro-UMP + diphosphate (1.6fold higher specific activity compared to uracil); Candida albicans [Alloush 1994]
- 5-fluorouracil + 5-phospho-alpha-D-ribose 1-diphosphate -> 5-fluoro-UMP + diphosphate (no activity); Toxoplasma gondii [Carter 1997]
- 5-fluorouracil + 5-phospho-alpha-D-ribose 1-diphosphate -> 5-fluoro-UMP + diphosphate (recombinant fusion enzyme); Mus musculus [Khatri 2006]
- 5-fluorouracil + 5-phospho-alpha-D-ribose 1-diphosphate <=> 5-fluoro-UMP + diphosphate; Escherichia coli [Flaks 1963]
- 5-fluorouracil + 5-phospho-alpha-D-ribose 1-diphosphate <=> 5-fluoro-UMP + diphosphate (216% of the activity with uracil); Escherichia coli [Rasmussen 1986]
- 5-iodo-UMP + diphosphate -> 5-iodouracil + 5-phospho-alpha-D-ribose 1-diphosphate; Thermus thermophilus [Del Arco 2020]
- 6-azauracil + 5-phospho-alpha-D-ribose 1-diphosphate -> 6-aza-UMP + diphosphate (97% of the activity with uracil); Escherichia coli, Escherichia coli SO 1344 [Rasmussen 1986]
- 6-azauracil + 5-phospho-alpha-D-ribose 1-diphosphate -> 6-aza-UMP + diphosphate (no activity); Tetrahymena pyriformis, Tetrahymena pyriformis GL-7 [Plunkett 1978]
- UMP + diphosphate -> uracil + 5-phospho-alpha-D-ribose 1-diphosphate (maximum activity is obtained with 0.4-0.5 mM uracil in the presence of 1 mM PRPP, decreasing with increasing uracil concentrations thereafter. The activity in the presence of 0.5 mM uracil and at varying concentrations of PRPP is maximal at 0.75-1.0 mM PRPP, remaining constant thereafter); Eremothecium gossypii, Eremothecium gossypii CBS 109.51, Eremothecium gossypii FGSC 9923, Eremothecium gossypii ATCC 10895, Eremothecium gossypii NRRL Y-1056 [Silva 2019]
- uracil + 5-phospho-alpha-D-ribose 1-diphosphate -> UMP + diphosphate; Acholeplasma laidlawii, Lactobacillus leichmannii, Saccharomyces cerevisiae, Candida albicans, Giardia intestinalis, Giardia intestinalis Portland, Escherichia coli, Bacillus subtilis, [Bacillus] caldolyticus, Bacillus subtilis 168, Toxoplasma gondii, Saccharolobus solfataricus, Lactiplantibacillus plantarum, Lactiplantibacillus plantarum BM604, Saccharolobus shibatae, Homo sapiens [McIvor 1983, Lindsay 1972, Natalini 1979, Alloush 1994, Dai 1995, Jensen 1996, Jensen 1997, Barchue 1999, Arent 2005, Jensen 2005, Cleary 2005, Arsene-Ploetze 2006, Linde 1996, Xing 2008, Perez-Zuniga 2008, Gopinath 2008, Fogar 2007, Zhao 2008, Yata 2012]
- uracil + 5-phospho-alpha-D-ribose 1-diphosphate -> UMP + diphosphate (5-phospho-alpha-D-ribose 1-diphosphate binding site); Toxoplasma gondii, [Bacillus] caldolyticus [Schumacher 2002, Kadziola 2002]
- uracil + 5-phospho-alpha-D-ribose 1-diphosphate -> UMP + diphosphate (highly specific for uracil); Crithidia luciliae, Tetrahymena pyriformis, Tetrahymena pyriformis GL-7, Toxoplasma gondii [Asai 1990, Plunkett 1978, Carter 1997]
- uracil + 5-phospho-alpha-D-ribose 1-diphosphate -> UMP + diphosphate (transfer to N1 of uracil); Toxoplasma gondii [Schumacher 2002]
- uracil + 5-phospho-alpha-D-ribose 1-diphosphate <=> UMP + diphosphate; Lactobacillus delbrueckii subsp. bulgaricus, Lactobacillus bifidus, Lactobacillus delbrueckii subsp. bulgaricus 09X [Flaks 1963]
- uracil + 5-phospho-alpha-D-ribose 1-diphosphate <=> UMP + diphosphate (5-phospho-alpha-D-ribose 1-diphosphate binding site); Escherichia coli [Andersen 1992, Lundegaard 1999]
- uracil + 5-phospho-alpha-D-ribose 1-diphosphate <=> UMP + diphosphate (equilibrium lies far in the direction of UMP formation); Escherichia coli, Bacillus subtilis [Flaks 1963, Grabner 2003]
- uracil + 5-phospho-alpha-D-ribose 1-diphosphate <=> UMP + diphosphate (highly specific for uracil and analogues); Escherichia coli, Escherichia coli SO 1344 [Rasmussen 1986]

Metals and ions:
- no activation by Ba2+; Toxoplasma gondii [Carter 1997]
- no inhibition by any metal ion up to 10 mM; Giardia intestinalis [Dai 1995]
- not stimulated by Ba2+, Ca2+, Ni2+, and Zn2+; Leishmania donovani [Soysa 2013]
- Ca2+ (activates); Giardia intestinalis [Dai 1995]
- Ca2+ (no activation); Toxoplasma gondii [Carter 1997]
- Cd2+ (activates); Giardia intestinalis [Dai 1995]
- Co2+; Giardia intestinalis [Dai 1995]
- Co2+ (UPRTase can use Mn2+, Co2+ and Zn2+ instead of Mg2+. While the saturation curve for Mg2+ is smoothly increasing, these three metal ions are inhibitory at higher concentrations); Saccharolobus shibatae [Linde 1996]
- Co2+ (can replace Mg2+); Leishmania donovani [Soysa 2013]
- Co2+ (can substitute Mg2+); Toxoplasma gondii [Carter 1997]
- Co2+ (poor activator); Escherichia coli [Jensen 1996]
- divalent cations (absolute requirement); Toxoplasma gondii [Carter 1997]
- divalent cations (broad specificity for activating divalent metal ions); Crithidia luciliae [Asai 1990]
- divalent cations (preference of activation by divalent cations in decreasing order: Mn2+, Co2+, Cd2+, Mg2+, Ni2+, Ca2+, all 1 mM); Giardia intestinalis [Dai 1995]
- Mg2+; Lactobacillus leichmannii, Saccharomyces cerevisiae, Giardia intestinalis, Bacillus subtilis, Escherichia coli [Lindsay 1972, Natalini 1979, Dai 1995, Grabner 2003, Lundegaard 1999, O'Brien 2006]
- Mg2+ (absolute requirement for Mg2+); Saccharolobus shibatae [Linde 1996]
- Mg2+ (maximum activity in the presence of 5 mM Mg2+); Leishmania donovani [Soysa 2013]
- Mg2+ (only 5% of the activity remaining in absence); Lactobacillus bifidus [Flaks 1963]
- Mg2+ (optimal concentration : 2 mM); Candida albicans [Alloush 1994]
- Mg2+ (optimal concentration: 5 mM); Acholeplasma laidlawii [McIvor 1983]
- Mg2+ (required); Escherichia coli, Lactobacillus bifidus, Acholeplasma laidlawii, Candida albicans, Toxoplasma gondii, Mycobacterium tuberculosis [Flaks 1963, McIvor 1983, Alloush 1994, Carter 1997, Jensen 1996, Villela 2013]
- Mg2+ (required for catalysis); Thermus thermophilus [Del Arco 2020]
- Mn2+ (UPRTase can use Mn2+, Co2+ and Zn2+ instead of Mg2+. While the saturation curve for Mg2+ is smoothly increasing, these three metal ions are inhibitory at higher concentrations); Saccharolobus shibatae [Linde 1996]
- Mn2+ (better activator than Mg2+); Giardia intestinalis [Dai 1995]
- Mn2+ (can partly substitute for Mg2+ at 5 mM, less effective, inhibitory at higher concentration); Escherichia coli [Jensen 1996]
- Mn2+ (can replace Mg2+); Leishmania donovani [Soysa 2013]
- Mn2+ (can substitute for Mg2+); Toxoplasma gondii [Carter 1997]
- Mn2+ (required, 10 mM); Giardia intestinalis [Dai 1995]
- Ni2+ (activates); Giardia intestinalis [Dai 1995]
- Zn2+; Giardia intestinalis [Dai 1995]
- Zn2+ (UPRTase can use Mn2+, Co2+ and Zn2+ instead of Mg2+. While the saturation curve for Mg2+ is smoothly increasing, these three metal ions are inhibitory at higher concentrations); Saccharolobus shibatae [Linde 1996]
- Zn2+ (can partly substitute for Mg2+ at 5 mM, less effective, inhibitory at higher concentration); Escherichia coli [Jensen 1996]

Activators (+):
- no activating effect with methylene biphosphonate; Saccharomyces cerevisiae [Perez-Zuniga 2008]
- the enzyme undergoes a transition from a weakly active or inactive T-state, favored by binding of UMP and CTP, to an active R-state, favored by binding of GTP and 5-phosphoribosyl 1-diphosphate; Saccharolobus solfataricus [Jensen 2005]
- alendronate (1 mM, increases the initial rate of synthesis of 5-fluoro-UMP 2.5fold, increases the initial rate of synthesis of UMP 2.3fold); Saccharomyces cerevisiae [Perez-Zuniga 2008]
- ATP (weak activation); Saccharolobus shibatae [Linde 1996]
- clodronate (1 mM, increases the initial rate of synthesis of 5-fluoro-UMP 2fold, increases the initial rate of synthesis of UMP 1.9fold); Saccharomyces cerevisiae [Perez-Zuniga 2008]
- dGTP (highly activating, no effect on Km values); Giardia intestinalis [Dai 1995]
- etidronate (1 mM, increases the initial rate of synthesis of 5-fluoro-UMP 2.8fold, increases the initial rate of synthesis of UMP 2.1fold); Saccharomyces cerevisiae [Perez-Zuniga 2008]
- glutathione (omission of glutathione reduces the reaction rate about 25%); Lactobacillus bifidus [Flaks 1963]
- GTP (about 5-7fold increase of Km for 5-phosphoribose 1-diphosphate, unaltered Vmax); Escherichia coli, Toxoplasma gondii [Jensen 1996, Schumacher 2002]
- GTP (activating allosteric regulation by GTP. The regulatory triphosphate binds at a site in the center of the tetramer changing the quaternary arrangement. The effector contacts Pro94 at the beginning of a long beta-strand in the dimer interface, which extends into a flexible loop over the active site. In the GTP-bound state, two flexible loop residues, Tyr123 and Lys125, bind the diphosphate moiety of PRPP in the neighboring subunit and contribute to catalysis. The C-terminal Gly216 participates in a hydrogen-bond network in the dimer interface that stabilizes the inhibited, but not the activated, state); Saccharolobus solfataricus [Christoffersen 2009]
- GTP (activation of wild-type and mutant P131D, maximal at 0.08 mM); Escherichia coli [Lundegaard 1999]
- GTP (activation, stabilization of the tetrameric structure at 2 mM, without GTP enzyme forms dimers); Toxoplasma gondii [Schumacher 2002]
- GTP (effect is pH-dependent, pH 7.5: lowers Km value for 5-phospho-alpha-D-ribose 1-diphosphate and increases Vmax 2fold, no effect on Km for uracil, pH 8.0: no effect); Escherichia coli [Rasmussen 1986]
- GTP (highly activating at low 5-phosphoribose 1-diphosphate concentration, e.g. 0.2 mM, by modification of the structure from dimer/trimer to pentamer/hexamer); Escherichia coli [Jensen 1996]
- GTP (highly activating, no effect on Km values); Giardia intestinalis [Dai 1995]
- GTP (kinetics); Escherichia coli [Jensen 1996]
- GTP (no activation); Toxoplasma gondii [Carter 1997]
- GTP (strong activation at pH 6 and at pH 8. The concentration of GTP required for half-maximal activation is about 0.080 mM); Saccharolobus shibatae [Linde 1996]
- GTP (strong stimulation, binds cooperatively with 5-phosphoribosyl 1-diphosphate); Saccharolobus solfataricus [Jensen 2005]
- guanosine-3',5'-diphosphate (activates in the same range as GTP); Escherichia coli [Jensen 1996]
- pamidronate (1 mM, increases the initial rate of synthesis of 5-fluoro-UMP 2.6fold, increases the initial rate of synthesis of UMP 2.1fold); Saccharomyces cerevisiae [Perez-Zuniga 2008]

Enzyme: EC 2.4.2.9: uracil phosphoribosyltransferase.
Class: Transferases > Glycosyltransferases > Pentosyltransferases
Synonyms: CD-UPRT, cytosine deaminase-uracil phosphoribosyltransferase, cytosine deaminase/uracil phosphoribosyltransferase, More, phosphoribosyltransferase, uracil, UK/UPRT1, UMP pyrophosphorylase, UMP:pyrophosphate phosphoribosyltransferase, UPP, UPRT, UPRTase, uracil phosphoribosyl transferase, uridine 5'-phosphate pyrophosphorylase, uridine kinase-like protein (uracil phosphoribosyltransferase), uridine kinase/uracil phosphoribosyltransferase 1, uridine monophosphate pyrophosphorylase, uridylate pyrophosphorylase, uridylic pyrophosphorylase
BRENDA pathways: pyrimidine metabolism
KEGG pathways: Drug metabolism - other enzymes; Pyrimidine metabolism
MetaCyc pathways: pyrimidine nucleobases salvage I; pyrimidine ribonucleosides salvage I
Protein:
- Lactobacillus delbrueckii subsp. bulgaricus, Lactobacillus delbrueckii subsp. bulgaricus 09X, Crithidia luciliae, Tetrahymena pyriformis, Tetrahymena pyriformis GL-7, Acholeplasma laidlawii, Saccharomyces cerevisiae, Candida albicans, Toxoplasma gondii, Giardia intestinalis, Giardia intestinalis Portland, Bacillus subtilis, Bacillus subtilis 168, Saccharolobus solfataricus, Mus musculus, Saccharolobus shibatae, Escherichia coli, Arabidopsis thaliana, Syrian hamster adenovirus, Leishmania donovani, Mycobacterium tuberculosis, Mycobacterium tuberculosis H37Rv [Flaks 1963, Asai 1990, Plunkett 1978, McIvor 1983, Natalini 1979, Alloush 1994, Carter 1997, Dai 1995, Jensen 1997, Jensen 2005, Cleary 2005, Khatri 2006, Linde 1996, Perez-Zuniga 2008, Gopinath 2008, Fogar 2007, Zhao 2008, Altanerova 2012, Yata 2012, Narayanan 2016, Hasegawa 2013, Soysa 2013, Villela 2013]
- K12; gene upp; and strain SO 1346; enzyme expression is inducible upon uracil starvation; Escherichia coli [Rasmussen 1986]
- K12; gene upp; enzyme expression is inducible upon uracil starvation; Escherichia coli [Andersen 1992]
- PyrR protein; Bacillus subtilis [Grabner 2003]
- and strain SO 1346; Escherichia coli SO 1344 [Rasmussen 1986]
- gene UPRT; Saccharomyces cerevisiae [O'Brien 2006]
- gene upp; Escherichia coli, Homo sapiens [Jensen 1996, Lundegaard 1999, Tanaka 2009]
- strain ATCC 4797; Lactobacillus leichmannii [Lindsay 1972]
- strain ATCC 4963; Lactobacillus bifidus [Flaks 1963]
- strain ATCC 9637; not: Escherichia coli B; Escherichia coli [Flaks 1963]
- AGOS_AFR052C (Q754M0) (i.e. Eremothecium gossypii); Eremothecium gossypii, Eremothecium gossypii ATCC 10895, Eremothecium gossypii CBS 109.51, Eremothecium gossypii FGSC 9923, Eremothecium gossypii NRRL Y-1056 [Silva 2019]
- UKL1 (Q9FKS0) (UKL1 (Q9FKS0): ecotype Col-0; UKL1 (Q9FKS0): AtUK/UPRT1; ecotype Col-0, several strains, natural chimeric gene AtUK/UPRT1 encoding uridine kinase, UK, and uracil phosphoribosyltransferase, UPRT); Arabidopsis thaliana [Islam 2007]
- upp (P0A8F0); Escherichia coli [Leonhardt 2019]
- upp (P70881) (upp (P70881): gene upp; upp (P70881): strain DSM 405); [Bacillus] caldolyticus [Jensen 1997, Kadziola 2002]
- upp (P9WFF3); Mycobacterium tuberculosis, Mycobacterium tuberculosis H37Rv, Mycobacterium tuberculosis ATCC 25618 [Ghode 2015, Villela 2017]
- upp (Q5SIQ7); Thermus thermophilus [Del Arco 2020]
- upp (Q980Q4); Saccharolobus solfataricus [Arent 2005, Christoffersen 2009]
- UPP (Q9M336) (UPP, putative; gene upp); Arabidopsis thaliana [Mainguet 2009]
- upp (Q9RE01) (gene upp); Lactiplantibacillus plantarum, Lactiplantibacillus plantarum BM604 [Arsene-Ploetze 2006]
- uprt (Q26998); Toxoplasma gondii [Barchue 1999, Schumacher 2002, Zeiner 2008]
- UPRT (Q96BW1); Homo sapiens [Li 2007, Xing 2008, Lu 2007]

References:
[Flaks 1963] Flaks, J.G. Nucleotide synthesis from 5-phosphoribosylpyrophosphate (1963), Methods Enzymol., 6, 136-158.
[Asai 1990] Asai, T.; Lee, C.S.; Chandler, A.; O'Sullivan, W.J. Purification and characterization of uracil phosphoribosyltransferase from Crithidia luciliae (1990), Comp. Biochem. Physiol. B, 95, 159-163.
[Plunkett 1978] Plunkett, W.; Moner, J.G. UMP pyrophosphorylase of Tetrahymena pyriformis. Partial purification and properties (1978), Arch. Biochem. Biophys., 187, 264-271.
[Andersen 1992] Andersen, P.S.; Smith, J.M.; Mygind, B. Characterization of the upp gene encoding uracil phosphoribosyltransferase of Escherichia coli K12 (1992), Eur. J. Biochem., 204, 51-56.
[Rasmussen 1986] Rasmussen, U.B.; Mygind, B.; Nygaard, P. Purification and some properties of uracil phosphoribosyltransferase from Escherichia coli K12 (1986), Biochim. Biophys. Acta, 881, 268-275.
[McIvor 1983] McIvor, R.S.; Wohlhueter, R.M.; Plagemann, P.G.W. Uracil phosphoribosyltransferase from Acholeplasma laidlawii: partial purification and kinetic properties (1983), J. Bacteriol., 156, 192-197.
[Lindsay 1972] Lindsay, R.H.; Tillery, C.R.; Yu, M.Y.W. Conversion of the antithyroid drug 2-thiouracil to 2-thio-5-UMP by UMP pyrophosphorylase (1972), Arch. Biochem. Biophys., 148, 466-474.
[Natalini 1979] Natalini, P.; Ruggieri, S.; Santarelli, I.; Vita, A.; Magni, G. Bakers yeast UMP:pyrophosphate phosphoribosyltransferase. Purification, enzymatic and kinetic properties (1979), J. Biol. Chem., 254, 1558-1563.
[Alloush 1994] Alloush, H.M.; Kerridge, D. Characterization of a partially purified uracil phosphoribosyltransferase from the opportunistic pathogen Candida albicans (1994), Mycopathologia, 125, 129-141.
[Carter 1997] Carter, D.; Donald, R.G.K.; Roos, D.; Ullman, B. Expression, purification, and characterization of uracil phosphoribosyltransferase from Toxoplasma gondii (1997), Mol. Biochem. Parasitol., 87, 137-144.
[Dai 1995] Dai, Y.P.; Lee, C.S.; O'Sullivan, W.J. Properties of uracil phosphoribosyltransferase from Giardia intestinalis (1995), Int. J. Parasitol., 25, 207-214.
[Jensen 1996] Jensen, K.F.; Mygind, B. Different oligomeric states are involved in the allosteric behavior of uracil phosphoribosyltransferase from Escherichia coli (1996), Eur. J. Biochem., 240, 637-645.
[Jensen 1997] Jensen, H.K.; Mikkelsen, N.; Neuhard, J. Recombinant uracil phosphoribosyltransferase from the thermophile Bacillus caldolyticus: expression, purification, and partial characterization (1997), Protein Expr. Purif., 10, 356-364.
[Grabner 2003] Grabner, G.K.; Switzer, R.L. Kinetic studies of the uracil phosphoribosyltransferase reaction catalyzed by the Bacillus subtilis pyrimidine attenuation regulatory protein PyrR (2003), J. Biol. Chem., 278, 6921-6927.
[Lundegaard 1999] Lundegaard, C.; Jensen, K.F. Kinetic mechanism of uracil phosphoribosyltransferase from Escherichia coli and catalytic importance of the conserved proline in the PRPP binding site (1999), Biochemistry, 38, 3327-3334.
[Barchue 1999] Barchue, J.; Symersky, J.; Narayana, S.V.; Moore, J.K.; DeLucas, L.J.; Chattopadhyay, D. Expression, purification, crystallization and preliminary X-ray diffraction analysis of uracil phosphoribosyltransferase of Toxoplasma gondii (1999), Acta Crystallogr. Sect. D, 55, 347-349.
[Schumacher 2002] Schumacher, M.A.; Bashor, C.J.; Song, M.H.; Otsu, K.; Zhu, S.; Parry, R.J.; Ullman, B.; Brennan, R.G. The structural mechanism of GTP stabilized oligomerization and catalytic activation of the Toxoplasma gondii uracil phosphoribosyltransferase (2002), Proc. Natl. Acad. Sci. USA, 99, 78-83.
[Kadziola 2002] Kadziola, A.; Neuhard, J.; Larsen, S. Structure of product-bound Bacillus caldolyticus uracil phosphoribosyltransferase confirms ordered sequential substrate binding (2002), Acta Crystallogr. Sect. D, 58, 936-945.
[Arent 2005] Arent, S.; Harris, P.; Jensen, K.F.; Larsen, S. Allosteric regulation and communication between subunits in uracil phosphoribosyltransferase from Sulfolobus solfataricus (2005), Biochemistry, 44, 883-892.
[Jensen 2005] Jensen, K.F.; Arent, S.; Larsen, S.; Schack, L. Allosteric properties of the GTP activated and CTP inhibited uracil phosphoribosyltransferase from the thermoacidophilic archaeon Sulfolobus solfataricus (2005), FEBS J., 272, 1440-1453.
[Cleary 2005] Cleary, M.D.; Meiering, C.D.; Jan, E.; Guymon, R.; Boothroyd, J.C. Biosynthetic labeling of RNA with uracil phosphoribosyltransferase allows cell-specific microarray analysis of mRNA synthesis and decay (2005), Nat. Biotechnol., 23, 232-237.
[O'Brien 2006] O'Brien, T.A.; Tuong, D.T.; Basso, L.M.; McIvor, R.S.; Orchard, P.J. Coexpression of the uracil phosphoribosyltransferase gene with a chimeric human nerve growth factor receptor/cytosine deaminase fusion gene, using a single retroviral vector, augments cytotoxicity of transduced human T cells exposed to 5-fluorocytosine (2006), Hum. Gene Ther., 17, 518-530.
[Arsene-Ploetze 2006] Arsene-Ploetze, F.; Nicoloff, H.; Kammerer, B.; Martinussen, J.; Bringel, F. Uracil salvage pathway in Lactobacillus plantarum: transcription and genetic studies (2006), J. Bacteriol., 188, 4777-4786.
[Khatri 2006] Khatri, A.; Zhang, B.; Doherty, E.; Chapman, J.; Ow, K.; Pwint, H.; Martiniello-Wilks, R.; Russell, P.J. Combination of cytosine deaminase with uracil phosphoribosyl transferase leads to local and distant bystander effects against RM1 prostate cancer in mice (2006), J. Gene Med., 8, 1086-1096.
[Li 2007] Li, J.; Huang, S.; Chen, J.; Yang, Z.; Fei, X.; Zheng, M.; Ji, C.; Xie, Y.; Mao, Y. Identification and characterization of human uracil phosphoribosyltransferase (UPRTase) (2007), J. Hum. Genet., 52, 415-422.
[Islam 2007] Islam, M.R.; Kim, H.; Kang, S.W.; Kim, J.S.; Jeong, Y.M.; Hwang, H.J.; Lee, S.Y.; Woo, J.C.; Kim, S.G. Functional characterization of a gene encoding a dual domain for uridine kinase and uracil phosphoribosyltransferase in Arabidopsis thaliana (2007), Plant Mol. Biol., 63, 465-477.
[Linde 1996] Linde, L.; Jensen, K.F. Uracil phosphoribosyltransferase from the extreme thermoacidophilic archaebacterium Sulfolobus shibatae is an allosteric enzyme, activated by GTP and inhibited by CTP. (1996), Biochim. Biophys. Acta, 1296, 16-22.
[Xing 2008] Xing, L.; Deng, X.; Kotedia, K.; Ackerstaff, E.; Ponomarev, V.; Clifton Ling, C.; Koutcher, J.A.; Li, G.C. Non-invasive molecular and functional imaging of cytosine deaminase and uracil phosphoribosyltransferase fused with red fluorescence protein (2008), Acta Oncol., 47, 1211-1220.
[Perez-Zuniga 2008] Perez-Zuniga, F.J.; Guenther Sillero, M.A.; Sillero, A. Bisphosphonates activate the 5-fluorouracil/uracil phosphoribosyltransferase activity present in Saccharomyces cerevisiae cell extracts: implications for tumor treatments (2008), Biochem. Pharmacol., 76, 825-830.
[Lu 2007] Lu, S.; Wang, X.; Xiao, L.; Cai, L.; Zhang, Y.; Wang, H.; Wang, Z. Gene therapy for ovarian cancer using adenovirus-mediated transfer of cytosine deaminase gene and uracil phosphoribosyltransferase gene directed by MDR1 promoter (2007), Cancer Biol. Ther., 6, 397-404.
[Zeiner 2008] Zeiner, G.M.; Cleary, M.D.; Fouts, A.E.; Meiring, C.D.; Mocarski, E.S.; Boothroyd, J.C. RNA analysis by biosynthetic tagging using 4-thiouracil and uracil phosphoribosyltransferase (2008), Methods Mol. Biol., 419, 135-146.
[Gopinath 2008] Gopinath, P.; Ghosh, S.S. Apoptotic induction with bifunctional E.coli cytosine deaminase-uracil phosphoribosyltransferase mediated suicide gene therapy is synergized by curcumin treatment in vitro (2008), Mol. Biotechnol., 39, 39-48.
[Fogar 2007] Fogar, P.; Navaglia, F.; Basso, D.; Greco, E.; Zambon, C.F.; Fadi, E.; Falda, A.; Stranges, A.; Vannozzi, F.; Danesi, R.; Pedrazzoli, S.; Plebani, M. Suicide gene therapy with the yeast fusion gene cytosine deaminase/uracil phosphoribosyltransferase is not enough for pancreatic cancer (2007), Pancreas, 35, 224-231.
[Zhao 2008] Zhao, F.J.; Zhang, S.; Yu, Z.M.; Xia, S.J.; Li, H. Specific targeting of prostate cancer cells in vitro by the suicide gene/prodrug system, uracil phosphoribosyltransferase/5-fluorouracil, under the control of prostate-specific membrane antigen promoter/enhancer (2008), Prostate Cancer Prostatic. Dis., 12, 166-171.
[Tanaka 2009] Tanaka, T.; Duflot-Dancer, A.; Tiraby, M.; Piccoli, C.; Tiraby, G.; Yamasaki, H.; Mesnil, M. Bystander effect from cytosine deaminase and uracil phosphoribosyl transferase genes in vitro: a partial contribution of gap junctions (2009), Cancer Lett., 282, 43-47.
[Christoffersen 2009] Christoffersen, S.; Kadziola, A.; Johansson, E.; Rasmussen, M.; Willemoes, M.; Jensen, K.F. Structural and kinetic studies of the allosteric transition in Sulfolobus solfataricus uracil phosphoribosyltransferase: Permanent activation by engineering of the C-terminus (2009), J. Mol. Biol., 393, 464-477.
[Mainguet 2009] Mainguet, S.E.; Gakiere, B.; Majira, A.; Pelletier, S.; Bringel, F.; Guerard, F.; Caboche, M.; Berthome, R.; Renou, J.P. Uracil salvage is necessary for early Arabidopsis development (2009), Plant J., 60, 280-291.
[Altanerova 2012] Altanerova, V.; Cihova, M.; Babic, M.; Rychly, B.; Ondicova, K.; Mravec, B.; Altaner, C. Human adipose tissue-derived mesenchymal stem cells expressing yeast cytosinedeaminase:uracil phosphoribosyltransferase inhibit intracerebral rat glioblastoma (2012), Int. J. Cancer, 130, 2455-2463.
[Yata 2012] Yata, V.; Sen, K.; Kumar, M.; Ghosh, S. Interaction studies of E. coli uracil phosphoribosyltransferase with 5-fluorouracil for potent anti cancer activity (2012), Med. Chem. Res., 21, 1149-1155.
[Ghode 2015] Ghode, P.; Jobichen, C.; Ramachandran, S.; Bifani, P.; Sivaraman, J. Structural basis of mapping the spontaneous mutations with 5-flurouracil in uracil phosphoribosyltransferase from Mycobacterium tuberculosis (2015), Biochem. Biophys. Res. Commun., 467, 577-582.
[Narayanan 2016] Narayanan, S.; Sanpui, P.; Sahoo, L.; Ghosh, S.S. Unravelling the potential of a new uracil phosphoribosyltransferase (UPRT) from Arabidopsis thaliana in sensitizing HeLa cells towards 5-fluorouracil (2016), Int. J. Biol. Macromol., 91, 310-316.
[Hasegawa 2013] Hasegawa, N.; Abei, M.; Yokoyama, K.K.; Fukuda, K.; Seo, E.; Kawashima, R.; Nakano, Y.; Yamada, T.; Nakade, K.; Hamada, H.; Obata, Y.; Hyodo, I. Cyclophosphamide enhances antitumor efficacy of oncolytic adenovirus expressing uracil phosphoribosyltransferase (UPRT) in immunocompetent Syrian hamsters (2013), Int. J. Cancer, 133, 1479-1488.
[Soysa 2013] Soysa, R.; Wilson, Z.N.; Elferich, J.; Forquer, I.; Shinde, U.; Riscoe, M.K.; Yates, P.A.; Ullman, B. Substrate inhibition of uracil phosphoribosyltransferase by uracil can account for the uracil growth sensitivity of Leishmania donovani pyrimidine auxotrophs (2013), J. Biol. Chem., 288, 29954-29964.
[Villela 2013] Villela, A.D.; Ducati, R.G.; Rosado, L.A.; Bloch, C.J.; Prates, M.V.; Goncalves, D.C.; Ramos, C.H.; Basso, L.A.; Santos, D.S. Biochemical characterization of uracil phosphoribosyltransferase from Mycobacterium tuberculosis (2013), PLoS ONE, 8, e56445.
[Leonhardt 2019] Leonhardt, N.; Divol, F.; Chiarenza, S.; Deschamps, S.; Renaud, J.; Giacalone, C.; Laurent, N.; Berthome, R.; Peret, B. Tissue-specific inactivation by cytosine deaminase/uracil phosphoribosyl transferase as a tool to study plant biology (2019), Plant J., 101, 731-741 .
[Del Arco 2020] Del Arco, J.; Galindo, J.; Clemente-Suarez, V.J.; Corrales, A.; Fernandez-Lucas, J. Sustainable synthesis of uridine-5-monophosphate analogues by immobilized uracil phosphoribosyltransferase from Thermus thermophilus (2020), Biochim. Biophys. Acta, 1868, 140251 .
[Villela 2017] Villela, A.D.; Pham, H.; Jones, V.; Grzegorzewicz, A.E.; Rodrigues-Junior, V.D.; Campos, M.M.; Basso, L.A.; Jackson, M.; Santos, D.S. Analysis of uracil phosphoribosyltransferase expression in Mycobacterium tuberculosis and evaluation of upp knockout strain in infected mice (2017), FEMS Microbiol. Lett., 364, gnx023 .
[Silva 2019] Silva, R.; Aguiar, T.Q.; Oliveira, C.; Domingues, L. Physiological characterization of a pyrimidine auxotroph exposes link between uracil phosphoribosyltransferase regulation and riboflavin production in Ashbya gossypii (2019), New Biotechnol., 50, 1-8 .